Ortholog: large subunit ribosomal protein L13
KEGG ortholog K02871
Symbol: RP-L13, MRPL13, rplM

## Pathways
- Ribosome (map03010)

## Functional classification
- KEGG Orthology (KO) > Brite Hierarchies > Protein families: genetic information processing > Ribosome
- Ribosome > Ribosomal proteins > Mitochondria/ Chloroplast > Large subunit
- Ribosome > Ribosomal proteins > Bacteria > Large subunit
- Ribosome > Ribosomal proteins > Archaea > Large subunit
- Ribosomal proteins [br01610.html] > Ribosomal proteins in prokaryotes and eukaryotes

## Genes in model organisms
- Homo sapiens (human): MRPL13
- Mus musculus (house mouse): Mrpl13
- Drosophila melanogaster (fruit fly): mRpL13
- Caenorhabditis elegans (nematode): mrpl-13
- Saccharomyces cerevisiae (budding yeast): MRPL23
- Arabidopsis thaliana (thale cress): emb1473, AT3G01790
- Escherichia coli K-12 MG1655: rplM
- Bacillus subtilis subsp. subtilis 168: rplM
- Rattus norvegicus (rat): Mrpl13
- Danio rerio (zebrafish): mrpl13
- Schizosaccharomyces pombe (fission yeast): mrpl23
- Oryza sativa japonica (Japanese rice): 107276303, 4325555, 4338198, 4338199
- Mycobacterium tuberculosis H37Rv: rplM
- Pseudomonas aeruginosa PAO1: rplM
- Synechocystis sp. PCC 6803: rpl13

## Cross-references
- COG: COG0102
- GO: 0005762 0022625
